# flrt3
Organism: Xenopus tropicalis
Protein name: Leucine-rich repeat transmembrane protein FLRT3

Receptors in cell-cell communication lists:
adgrl1: listed by ConnectomeDB2025; inferred from the human pair; PMID 22405201, 24273166, 30477585
adgrl3: listed by ConnectomeDB2025; inferred from the human pair; PMID 22405201, 30477585, 36746957
flrt3 (Leucine-rich repeat transmembrane protein FLRT3): listed by ConnectomeDB2025; PMID 16440004, 25374360
unc5b: listed by ConnectomeDB2025; inferred from the human pair; PMID 21673655, 26633812
unc5c: listed by ConnectomeDB2025; inferred from the human pair; PMID 26633812
unc5d: listed by ConnectomeDB2025; inferred from the human pair; PMID 21673655, 26633812